Pathway figure: The mTORC1 amino acid–sensing pathway
Paper: Perspective: The Potential Role of Essential Amino Acids and the Mechanistic Target of Rapamycin Complex 1 (mTORC1) Pathway in the Pathogenesis of Child Stunting. Richard D Semba, et al. Adv Nutr. 2016 Sep;7(5):853-865. PMC5015042, F1
Possible Homo sapiens genes, matched automatically to the figure's text: CASTOR1, ARF1, RHEB, SLC38A9

Caption: The mTORC1 amino acid–sensing pathway. (A) With sufficient amino acids, GATOR1 is inhibited by GATOR2. Ragulator and v-ATPase undergo a conformation change. GEF activity is promoted by Ragulator toward RagA. Folliculin promotes GAP activity toward RagC, causing GTP hydrolysis. The active RagA/BGTP-RagC/DGDP heterodimers recruit mTORC1 to the lysosomal membrane. At the lysosomal surface, mTORC1 is activated by Rheb. ARF1 is involved in Rag GTPase-independent signaling to mTORC1. (B) With amino acid deficiency, GATOR1 inhibits RagA by exerting GAP activity. Both Sestrin2 and CASTOR1 interact with GATOR2, removing inhibition of GATOR2 on GATOR1. TSC inhibits Rheb through GAP activity. Ragulator is in an inhibitory state with v-ATPase. mTORC1 remains inactive in the cytoplasm. ARF1, ADP-ribosylation factor 1; GAP, GTPase-activating protein; GATOR, GAP activity towards Rags (Ras-related GTPases) GEF, guanine nucleotide exchange factor; mTORC1, mechanistic target of rapamycin complex 1; Rag, Ras-related GTP-binding protein; Rheb, Ras homolog enriched in brain; SLC38A9, solute carrier family 38, member 9; TSC, tuberous sclerosis complex; v-ATPase, vacuolar H+-ATPase.
